Mycoplasma genitalium G37: enzymatic reactions outside pathways, EC 6.3

Source: MgenCyc

Reactions:
- ATP [c] + CMP [c] + L-Lysine [c] => AMP [c] + 2 hydrogen ion [c] + lysidine monophosphate [c] + diphosphate [c] (EC 6.3.4.-; MG486_MODIFICATION_002)
   enzyme: tRNA(Ile)-lysidine synthetase, encoded by tRNA(Ile)-lysidine synthetase (MG_084); located in c
- ATP [c] + L-glutamine [c] + L-Glutamate [c] + water [c] => ADP [c] + L-glutamine [c] + L-Glutamate [c] + hydrogen ion [c] + phosphate [c] (EC 6.3.5.7; MG502_Amidotransferase)
   enzyme: glutamyl-tRNA (MG502) amidotransferase, encoded by glutamyl-tRNA(Gln) and/or aspartyl-tRNA(Asn) amidotransferase, C subunit (MG_098) + glutamyl-tRNA(Gln) and/or aspartyl-tRNA(Asn) amidotransferase, A subunit (MG_099) + glutamyl-tRNA(Gln) and/or aspartyl-tRNA(Asn) amidotransferase, B subunit (MG_100); located in c
